Regulon: sucA regulon
Species: Ralstonia eutropha H16
Database: RegPrecise 3
Biological process: Tricarboxylic acid cycle
Regulator family: RF01070
Regulog: sucA - Ralstonia
Regulator type: RNA regulatory element
Size: 3 genes in 1 operons
Method: comparative genomics reconstruction; positions are relative to the first gene's start codon

Regulated operons:
- sucA-sucB-lpdA. Element: TTTGCGATCCGCTAA... at -88 (score 76.7). Genes: sucA (H16_A2325): 2-oxoglutarate dehydrogenase E1 component (EC 1.2.4.2); sucB (H16_A2324): Dihydrolipoamide succinyltransferase component (E2) of 2-oxoglutarate dehydrogenase complex (EC 2.3.1.61); lpdA (H16_A2323): Dihydrolipoamide dehydrogenase of 2-oxoglutarate dehydrogenase (EC 1.8.1.4).
